# Fadrozole hydrochloride hydrate (JAN)
KEGG drug D03778
Also called: Afema (TN)

[Properties]
- Formula: (C14H13N3. HCl)2. H2O
- Exact mass: 536.1858
- Mol weight: 537.48

[Efficacy]
- Antineoplastic, Estrogen biosynthesis inhibitor

[Targets]
- CYP19A1 (ARO)

[Pathways of the targets]
- Steroid hormone biosynthesis (hsa00140)

[Interactions]
- Drug interaction

[Class]
- Antineoplastic
- DG01596  Aromatase inhibitor

[Classification]
- Drug groups > Antineoplastic > DG01596  Aromatase inhibitor > DG01292  Fadrozole
- Target-based classification of drugs > Enzymes > Oxidoreductases (EC1) > Cytochrome P450 > CYP19A1 (ARO)

[Comment]
- Aromatase inhibitor
- Chemical structure group: DG01292

[Cross-references]
- PubChem: 17397867
- LigandBox: D03778
